MNXR121763: RXN-4843.c

Reaction: 15-hydroxysolavetivone (MNXM9705) = 2-dehydrolubimin (MNXM9814)
Mass and charge balanced.

The same reaction in each source database:
- MetaCyc RXN-4843: 15-hydroxysolavetivone => 2-dehydrolubimin
- ModelSEED rxn24016 (RXN-4843.c): 15-hydroxysolavetivone = 2-dehydrolubimin
